Target: DNA polymerase gamma, catalytic subunit
Class: enzyme
Family: DNA polymerases
Genes: human POLG; mouse Polg; rat Polg

Ligands:
1. PZL-A (binding; human; Binds at the POLG/POLG2 interface; PMID 40205042)